duox (ZFIN:ZDB-GENE-091117-14)
GO-CAM causal activity model. Organism: Danio rerio.

Annotated activities:
- duox acts causally upstream of or within thyroid gland development [mutant phenotype: PMID 30700401]
- duox acts causally upstream of or within defense response to fungus [mutant phenotype: PMID 24098114]
- duox acts causally upstream of or within response to wounding [mutant phenotype: PMID 19494811]
- duox acts causally upstream of or within neutrophil chemotaxis [mutant phenotype: PMID 24842759]
- duox acts causally upstream of or within response to bacterium [mutant phenotype: PMID 20709024]
- duox acts causally upstream of or within macrophage chemotaxis [mutant phenotype: PMID 25488917]
- duox acts causally upstream of or within hydrogen peroxide biosynthetic process [mutant phenotype: PMID 19494811]
- duox acts causally upstream of or within leukocyte migration involved in inflammatory response [mutant phenotype: PMID 19494811]